jasplakinolide
Rattus norvegicus, Comparative Toxicogenomics Database, MeSH C057531

Jasplakinolide results in increased expression of mRNA:
- Acta2, Tagln (PMID 11035001)

Interactions in context:
- jasplakinolide affects the reaction [CTNNA1 protein affects the susceptibility to Cisplatin] (PMID 27989596)
- jasplakinolide inhibits the reaction [latrunculin B promotes the reaction [IL1B protein results in increased expression of NOS2 protein]] (PMID 11502570)

Effects on cell and tissue processes:
- jasplakinolide results in increased actin filament organization, in Mesangial Cells, Cells, Cultured (PMID 11502570)
